(Gal)1 (Glc)1 (GlcNAc)1 (Man)2
KEGG glycan G06181

## Properties
Mass: 869.8
Composition: (Gal)1 (Glc)1 (GlcNAc)1 (Man)2

## Cross-references
CCSD
GlyTouCan: G15034OQ
JCGGDB: JCGG-STR012243
